MNXR158790: Steryl-Ester Acylhydrolase

Reaction: (13Z)-docosenoate + H(+) + cholesterol = cholest-5-en-3b-yl (13Z-docosenoate) + H2O
Mass and charge balanced.
Compounds:
- (13Z)-docosenoate (MNXM11520; chebi:32393), C22H41O2, charge -1, SMILES CCCCCCCC/C=C\CCCCCCCCCCCC(=O)[O-]
- H(+) (MNXM1; mnx:PROTON), H, charge 1, SMILES [H+]
- cholesterol (MNXM726122; chebi:16113), C27H46O, charge 0, SMILES CC(C)CCC[C@@H](C)[C@H]1CC[C@H]2[C@@H]3CC=C4C[C@@H](O)CC[C@]4(C)[C@H]3CC[C@]12C
- cholest-5-en-3b-yl (13Z-docosenoate) (MNXM35570; chebi:169898), C49H86O2, charge 0, SMILES CCCCCCCC/C=C\CCCCCCCCCCCC(=O)O[C@H]1CC[C@@]2(C)C(=CC[C@H]3[C@@H]4CC[C@H]([C@H](C)CCCC(C)C)[C@@]4(C)CC[C@@H]32)C1
- H2O (WATER; mnx:WATER), H2O, charge 0, SMILES [H]O[H]

The same reaction in each source database:
- BiGG HMR_3713 (Steryl-Ester Acylhydrolase): H+ + Chsterol c + 13Z)-13-docosenoic acid = H2O H2O + Cholest-5-En-3B-Yl (13Z-Docosenoate)
